Reaction: (3S)-3-methyl-2-oxopentanoate carboxy-lyase
KEGG reaction R03894

## Equation
(S)-3-Methyl-2-oxopentanoic acid <=> 2-Methylbutanal + CO2

## Compounds
CO2 (C00011, CO2)
(S)-3-Methyl-2-oxopentanoic acid (C00671, C6H10O3)
2-Methylbutanal (C02223, C5H10O)

## Substrate-product pairs
(S)-3-Methyl-2-oxopentanoic acid / 2-Methylbutanal (RC01577)

## Enzymes
branched-chain-2-oxoacid decarboxylase (EC 4.1.1.72)

## Cross-references
RHEA: 21111
